OLFM3 (olfactomedin 3)
Signalling relations curated in SPIKE. Organism: Homo sapiens.

- Interacts with: MYOC (IP) [PMID 16189514]